MNXR159251: 2-lysophosphatidylcholine O-acyl transferase (20:5(5Z,8Z,11Z,14Z,17Z)/16:1(9Z))

Reaction: 1-20:5(5Z,8Z,11Z,14Z,17Z)-2-lysophosphatidylcholine (MNXM1091654) + (9Z)-hexadecenoyl-CoA (MNXM1364251) = Phosphatidylcholine(20:5(5Z,8Z,11Z,14Z,17Z)/16:1(9Z)) (MNXM1093795) + CoA (MNXM727276)
Not balanced or not checked.
Compounds:
- 1-20:5(5Z,8Z,11Z,14Z,17Z)-2-lysophosphatidylcholine (MNXM1091654; biggM:1agpc205)
- (9Z)-hexadecenoyl-CoA (MNXM1364251; chebi:61540), C37H60N7O17P3S, charge -4, SMILES CCCCCC/C=C\CCCCCCCC(=O)SCCNC(=O)CCNC(=O)[C@H](O)C(C)(C)COP(=O)([O-])OP(=O)([O-])OC[C@H]1O[C@@H](N2C=NC3=C2N=CN=C3N)[C@H](O)[C@@H]1OP(=O)([O-])[O-]
- Phosphatidylcholine(20:5(5Z,8Z,11Z,14Z,17Z)/16:1(9Z)) (MNXM1093795; biggM:pc205n31619Z)
- CoA (MNXM727276; chebi:57287), C21H32N7O16P3S, charge -4, SMILES CC(C)(COP(=O)([O-])OP(=O)([O-])OC[C@H]1O[C@@H](N2C=NC3=C2N=CN=C3N)[C@H](O)[C@@H]1OP(=O)([O-])[O-])[C@@H](O)C(=O)NCCC(=O)NCCS

The same reaction in each source database:
- BiGG LPCAT_EPA_HDE_sn2_c (2-lysophosphatidylcholine O-acyl transferase (20:5(5Z,8Z,11Z,14Z,17Z)/16:1(9Z))): Coenzyme A + Phosphatidylcholine(20:5(5Z,8Z,11Z,14Z,17Z)/16:1(9Z)) = Hexadecenoyl-CoA (n-C16:1CoA) + 1-20:5(5Z,8Z,11Z,14Z,17Z)-2-lysophosphatidylcholine
